1-(13Z-docosenoyl)-2-(9Z,12Z,15Z-octadecadienoyl)-sn-glycero-3-phosphoserine (cpd25244) in ModelSEED biochemistry

formula C46H81NO10P, charge -1, mass 839.0; SMILES CC/C=C\C/C=C\C/C=C\CCCCCCCC(=O)O[C@H](COC(=O)CCCCCCCCCCC/C=C\CCCCCCCC)COP(=O)([O-])OC[C@H]([NH3+])C(=O)[O-]; InChIKey FNWGIGDCUCAAAJ-BQGXLUQKSA-M

Synonyms: 1-22:1-2-18:3-phosphatidylserine; 22:1-18:3-PS; phosphatidyl-L-serine (1-22:1-2-18:3)

MetaCyc CPD-8407

Formed in:
- H2O [inside] + ATP [inside] + 1-(13Z-docosenoyl)-2-(9Z,12Z,15Z-octadecadienoyl)-sn-glycero-3-phosphoserine [inside] => ADP [inside] + Phosphate [inside] + H+ [inside] + 1-(13Z-docosenoyl)-2-(9Z,12Z,15Z-octadecadienoyl)-sn-glycero-3-phosphoserine [outside] (rxn18335, EC 3.6.3.1)